MNXR200870: reaction in the MetaNetX namespace

Reaction: acetyl-CoA (MNXM1104266) + (2E,6E)-8-(4-hydroxy-6-methoxy-7-methyl-3-oxo-1,3-dihydro-2-benzofuran-5-yl)-2,6-dimethylocta-2,6-dienoyl-CoA (MNXM1128981) = (4E,8E)-10-(4-hydroxy-6-methoxy-7-methyl-3-oxo-1,3-dihydro-2-benzofuran-5-yl)-3-oxo-4,8-dimethyldeca-4,8-dienoyl-CoA (MNXM1128980) + CoA (MNXM727276)
Mass and charge balanced.

The same reaction in each source database:
- Rhea 67224: (2E,6E)-8-(4-hydroxy-6-methoxy-7-methyl-3-oxo-1,3-dihydro-2-benzofuran-5-yl)-2,6-dimethylocta-2,6-dienoyl-CoA + acetyl-CoA = (4E,8E)-10-(4-hydroxy-6-methoxy-7-methyl-3-oxo-1,3-dihydro-2-benzofuran-5-yl)-3-oxo-4,8-dimethyldeca-4,8-dienoyl-CoA + CoA
